NUDT16L1 (Homo sapiens): relations recorded in Comparative Toxicogenomics Database
Gene-to-gene relations here were derived automatically, often by joining two papers through a shared chemical. They need not mean that one gene acts on the other.

NUDT16L1 has its expression controlled by PPARA [PMID 19710929].
NUDT16L1 has its state changed by OGA.
NUDT16L1 is affected by 2,2',4,4'-Tetrabromodiphenyl ether [PMID 31675489]; 2,4-dibromophenyl 2,4,6-tribromophenyl ether [PMID 31675489]; Zinc deficiency [PMID 18593933]; acrolein [PMID 32699268]; all-trans-retinoic acid [PMID 23724009]; alpha-pinene [PMID 32699268]; aristolochic acid A [PMID 33212167]; bisphenol A [PMID 31675489]; cadmium atom [PMID 24376830]; copper(II) sulfate [PMID 19549813]; cyclosporin A [PMID 20106945]; cylindrospermopsin [PMID 24921660]; decabromodiphenyl ether [PMID 31675489]; doxorubicin [PMID 29803840]; enzyme inhibitor [PMID 23301498]; ivermectin [PMID 32959892]; methyl methanesulfonate [PMID 23649840]; ozone [PMID 32699268]; pirinixic acid [PMID 19710929]; ribonucleotide; sunitinib [PMID 31533062]; temozolomide [PMID 31758290]; testosterone [PMID 33359661]; valproic acid [PMID 23179753, 25979313, 27188386, 29154799]; volatile organic compound [PMID 32699268].